SynGO synapse annotation of Actg1
GO-CAM causal activity model. Organism: Rattus norvegicus.
Rationale: Electron microscopy of post-embedding immunogold-labelled Rat cerebellar tissue sections (from P5, P12 and adult) stained with an antibody specific for γ-actin. γ-actin was localized to both the presynapse and postsynapse, but was especially present in the dendritic spines. .. Experimental description: Sprague-Dawley Rats

Annotated activities:
1. activity of Actg1 [PMID 9875357]
   occurs in: presynaptic actin cytoskeleton (part of cerebellum) [PMID 9875357]

Gene products: Actg1